3-oxo-delta4-deoxycholyl-CoA (cpd22041) in ModelSEED biochemistry

formula C45H66N7O19P3S, charge -4, mass 1137.0; SMILES C[C@H](CCC(=O)SCCNC(=O)CCNC(=O)[C@H](O)C(C)(C)COP(=O)([O-])OP(=O)([O-])OC[C@H]1O[C@@H](n2cnc3c(N)ncnc32)[C@H](O)[C@@H]1OP(=O)([O-])[O-])[C@H]1CC[C@H]2[C@@H]3CCC4=CC(=O)CC[C@]4(C)[C@H]3C[C@H](O)[C@]12C; InChIKey YHNAADKYQGFQKO-UCJRQDITSA-J

Synonyms: 12alpha-hydroxy-3-oxochol-4-en-24-oyl-CoA

MetaCyc 3-OXO-DELTA4-DEOXYCHOLYL-COA; ChEBI 140635

Formed in:
- NADH + H+ + 3-oxo-delta4,6-cholyl-CoA <=> NAD + 3-oxo-delta4-deoxycholyl-CoA (rxn19216)
Consumed in:
- NADH + H+ + 3-oxo-delta4-deoxycholyl-CoA <=> NAD + 3-oxo-deoxycholyl-CoA (rxn19215)
- H2O + 3-oxo-delta4-deoxycholyl-CoA => CoA + H+ + 12-alpha-hydroxy-3 oxochol-4-enoate (rxn41976)
- NAD + 3-oxo-delta4-deoxycholyl-CoA <=> NADH + H+ + 12alpha-hydroxy-3-oxochola-4,6-dien-24-oyl-CoA (rxn54137)